# hsa-let-7g-5p

Organism: Homo sapiens
Source: DIANA-TarBase

Experimentally supported targets (474):
ABCA2, ABCC8, ABCF1, ABT1, ACBD5, ACTR3, ACVR1C, ADAM9, AEN, AKR1A1, ALDOA, ALOX5, ANKRD52, ANP32E, AP3M1, API5, ARFGEF2, ARHGAP28, ARHGEF7, ARID1B, ARID3A, ATG16L1, ATP13A3, ATP2A2, ATP6V1C1,
ATP6V1F, ATP6V1G1, ATP8B3, B4GALT5, B4GAT1, BACH1, BBX, BCKDK, BIRC3, BIRC6, BLNK, BMP5, BPTF, BRAF, BRMS1L, BRWD1, CALU, CBL, CBX5, CCDC71L, CCL7, CCND1, CCND2, CCNJ, CD80,
CDK13, CDKN1A, CDV3, CELSR3, CEP290, CHD9, CHST3, CKAP4, CLASP1, CLDN12, CLUH, CMKLR1, CNKSR3, CNOT1, CNOT11, CNOT7, CNTRL, COIL, COL1A1, COL4A2, COPB2, COQ10B, CPD, CPEB4, CREB3L2,
CRY2, CRYBG3, CTD-2368P22.1, CTPS2, CTSA, CUL2, CXXC5, CYC1, DCP2, DDHD1, DDX6, DHTKD1, DICER1, DIP2B, DLGAP4, DNASE1, DOT1L, DPF2, DPH3, DROSHA, DST, DUSP10, DUSP2, DUSP4, DUSP5,
DUSP6, DYNC1H1, EDEM3, EHMT1, EIF2AK1, EIF2AK4, EIF3D, EIF4E2, EIF4EBP2, ELAVL4, ELK4, ELL2, EML1, ENSG00000255103, ERCC6, ERO1A, ERRFI1, FADS3, FAM13A, FAM222B, FAM43A, FANCM, FAR1, FARP2, FBN1,
FBXL14, FBXO11, FBXO22, FBXO6, FCHO2, FIGN, FLCN, FLII, FNDC3A, FNIP2, FOXP1, FSTL1, FUCA1, FZD2, FZD3, GARS1, GATM, GEMIN4, GGA2, GGA3, GLB1, GLRX5, GLS, GMFB, GNG5,
GNS, GOLT1B, GPATCH8, GPD2, GPHN, GPR137C, GPR63, GPR85, GPX7, H1-10, H2AZ2, HAPSTR1, HIF1AN, HIPK2, HIVEP2, HMGA2, HMGCS1, HOMER2, HOOK1, HOXA9, HSP90B1, HTT, HUWE1, IFI44L, IFITM10,
IGDCC4, IGF1R, IGF2BP1, IGF2BP2, IKZF2, IL6R, INPP5F, INSR, IRGQ, IRS2, ITGAV, ITSN2, JAK1, JMJD1C, JUNB, KDM6A, KDM6B, KHSRP, KIF2A, KIF5C, KLF10, KLHL42, KMT2B, KMT2D, KPNA2,
KPNA5, LARP1, LCOR, LDB2, LEPROT, LEPROTL1, LMO7, LPGAT1, LRBA, LRGUK, LRIG3, LRP1, MACC1, MAGI2, MAML3, MAP2K4, MAP3K1, MAP3K2, MAPK6, MARS2, MAVS, MBTPS2, MCM3AP, MDM4, MEAK7,
MED12, MED13L, MED19, MED6, MELTF, MIB1, MIEF1, MLLT10, MOB1A, MOB1B, MSH6, MTMR12, MTMR14, MTMR9, MTUS2, MUC16, MYCBP, MYCBP2, MYO1E, NAA30, NAP1L1, NARF, NAV1, NBEAL2, NCKAP5L,
NCOA6, NCOR1, NCOR2, NDUFV3, NEK9, NEMP1, NFAT5, NHLRC3, NIPA1, NLK, NNT, NR4A1, NT5C2, NUP153, NUP155, NUP58, NXF1, OSGEPL1, OXA1L, OXSR1, P4HA2, PAPOLA, PARD3, PARP1, PATL1,
PBX3, PCDHAC2, PCGF3, PCM1, PDCD4, PDE4DIP, PDHX, PDPR, PDS5A, PEDS1-UBE2V1, PEX11B, PFKFB3, PHF19, PHLDB2, PIEZO2, PIGM, PKD1, PLAGL1, PLCB4, PLD3, PLEC, PLEKHA8, PNKD, POLR3D, PPP1CA,
PPP1R15B, PPP2CA, PPP2R5D, PPP4C, PRDM2, PRDM4, PRDM5, PREX1, PRKAA1, PRKAB2, PRKDC, PRMT2IP, PTGS2, PTPN14, PTPN6, PXT1, QARS1, QNG1, QSER1, RAB11FIP2, RAB3GAP2, RALY, RANBP2, RAP1GDS1, RB1CC1,
RBM19, RBMS1, RBMS2, RBPJ, RBPMS, RC3H2, RDX, REV3L, RFTN1, RGS17, RHOBTB3, RICTOR, RIMKLA, RIMOC1, RNF111, RNF167, RNF217, RNF44, RNFT1, ROGDI, RPAP1, RPUSD3, RRM2, RTKN, RTRAF,
RUFY3, S100PBP, SEC16A, SEMA4C, SENP5, SERINC3, SERPINA3, SERPINH1, SERTAD2, SF3B1, SFSWAP, SH3TC1, SHLD2, SIK1, SKIL, SLC16A3, SLC19A2, SLC29A1, SLC30A7, SLC31A1, SLC35D2, SLC37A4, SLC41A2, SLC43A3, SLC4A5,
SLC5A6, SLCO5A1, SMARCC1, SMC1A, SNRNP200, SOBP, SOCS7, SOX5, SP1, SRGN, STAMBP, STARD13, STAT3, STK4, STK40, STX3, SYNCRIP, SYNJ2, SYT16, TAB2, TAB3, TAF5L, TALDO1, TBC1D9, TBX3,
TENT2, TET3, TGFBR3, TGIF1, TGOLN2, THBS1, TIA1, TMEM132B, TMPO, TMPRSS2, TNFAIP1, TNFRSF11A, TNFSF10, TNFSF9, TPP2, TPR, TRAK1, TRAPPC1, TRIB1, TRIM25, TRIM32, TRRAP, TSC1, TSC22D2, TSC22D3,
TSPAN14, TSPYL1, TTC17, TTI1, TTLL11, UAP1, UBASH3B, UBE2D3, UBE2G2, UBE2K, UBE3C, UBR2, USP10, USP47, VEZT, VGLL3, VPS13C, VPS54, WASF2, WDR37, WDR48, WDR81, WIPI1, WSB1, XKR7,
XPO1, XPR1, YAP1, YOD1, YTHDC2, ZBTB32, ZBTB5, ZDHHC6, ZFHX2, ZFHX3, ZFHX4, ZFP36, ZFR, ZFYVE26, ZNF121, ZNF217, ZNF451, ZNF516, ZNF589, ZNF644, ZNF691, ZNF792, ZNF852, ZSWIM6
